Shmt1 (MGI:MGI:98299)
Organism: Mus musculus
Type: Gene Ontology causal activity model

Annotated activities:
- Shmt1 acts causally upstream of or within cellular response to leukemia inhibitory factor [expression pattern: PMID 20439489]
Other statements:
- Shmt1 (located in mitochondrion (part of brain)) [high throughput direct assay: PMID 14651853]
- Shmt1 (located in mitochondrion (part of heart)) [high throughput direct assay: PMID 14651853]
- Shmt1 (located in mitochondrion (part of liver)) [high throughput direct assay: PMID 14651853]
- Shmt1 (located in mitochondrion (part of metanephros)) [high throughput direct assay: PMID 14651853]
- Shmt1 (located in mitochondrion) [high throughput direct assay: PMID 18614015]